WDR77 (Homo sapiens): relations recorded in Comparative Toxicogenomics Database
This database curates links between chemicals and genes. Its gene-to-gene pairs are inferred by rule, often only because both genes are linked to the same chemical, so the cited papers may not show a direct effect.

WDR77 has its expression controlled by NOG [PMID 27188386].
WDR77 has its state changed by OGA.
WDR77 is affected by 17beta-estradiol [PMID 31614463]; 4,4'-sulfonyldiphenol [PMID 25912373, 34186270]; Arsenic Trioxide [PMID 20458559]; CGP 52608 [PMID 28238834]; FR900359 [PMID 37730182]; Resveratrol [PMID 23557933]; acrylamide [PMID 32763439]; aflatoxin B1 [PMID 27153756]; all-trans-retinoic acid [PMID 33167477]; bisphenol F [PMID 34186270]; celastrol [PMID 17010675]; cisplatin [PMID 27392435]; cobalt dichloride [PMID 19320972, 19376846]; copper(II) sulfate [PMID 19549813]; dorsomorphin [PMID 27188386]; doxorubicin [PMID 29803840]; enzyme inhibitor [PMID 23301498]; ethyl methanesulfonate [PMID 23649840]; formaldehyde [PMID 23649840]; gedunin [PMID 17010675]; ivermectin [PMID 32959892]; methyl methanesulfonate [PMID 23649840]; nickel atom [PMID 25583101]; nickel dichloride [PMID 17312168]; progesterone [PMID 18037150].
WDR77 is affected by silicon dioxide [PMID 19073995, 25351596]; sodium arsenite [PMID 30528433, 34032870]; sunitinib [PMID 31533062]; tert-butyl hydroperoxide [PMID 15336504]; urethane [PMID 28818685]; valproic acid [PMID 17292431, 23179753, 24383497, 25192806, 25979313, 26272509 and 1 more].
WDR77 is in a complex with RORA.